SELPLG (selectin P ligand)
Signalling relations curated in SPIKE. Organism: Homo sapiens.

Interacts with: SELP (Y2H) [PMID 17145710]; TPST1 (IP) [PMID 16189514]